Pathway: L-lysine biosynthesis via DAP pathway
Organism: Burkholderia orbicola (strain AU 1054)

Class: Amino-acid biosynthesis

Sub-pathway: (S)-tetrahydrodipicolinate from L-aspartate
Step 4 of 4: 4-hydroxy-tetrahydrodipicolinate reductase, gene dapB (Bcen_0168), UniProt Q1BZ73, EC 1.17.1.8
  (S)-2,3,4,5-tetrahydrodipicolinate + NAD(+) + H2O = (2S,4S)-4-hydroxy-2,3,4,5-tetrahydrodipicolinate + NADH + H(+) [RHEA:35323]
  (S)-2,3,4,5-tetrahydrodipicolinate + NADP(+) + H2O = (2S,4S)-4-hydroxy-2,3,4,5-tetrahydrodipicolinate + NADPH + H(+) [RHEA:35331]
  Location: Cytoplasm
  Function: Catalyzes the conversion of 4-hydroxy-tetrahydrodipicolinate (HTPA) to tetrahydrodipicolinate.
  Evidence for the pathway: by sequence model

Sub-pathway: LL-2,6-diaminopimelate from (S)-tetrahydrodipicolinate (succinylase route)
Step 1 of 3: 2,3,4,5-tetrahydropyridine-2,6-dicarboxylate N-succinyltransferase, gene dapD (Bcen_6047), UniProt Q1BHJ3, EC 2.3.1.117
  (S)-2,3,4,5-tetrahydrodipicolinate + succinyl-CoA + H2O = (S)-2-succinylamino-6-oxoheptanedioate + CoA [RHEA:17325]
  Location: Cytoplasm
  Evidence for the pathway: by sequence model
Step 3 of 3: Succinyl-diaminopimelate desuccinylase, gene dapE (Bcen_6045), UniProt Q1BHJ5, EC 3.5.1.18
  N-succinyl-(2S,6S)-2,6-diaminopimelate + H2O = (2S,6S)-2,6-diaminopimelate + succinate [RHEA:22608]
  Cofactors: Zn(2+), Co(2+)
  Evidence for the pathway: by sequence model
